3,5-dihydroxy-4-methoxybenzyl alcohol
Mus musculus, Comparative Toxicogenomics Database, MeSH C000611248

3,5-dihydroxy-4-methoxybenzyl alcohol results in decreased activity of promoter:
- Rela (PMID 38228243)

3,5-dihydroxy-4-methoxybenzyl alcohol results in decreased expression of protein:
- Rela (PMID 38228243)

Interactions in context:
- 3,5-dihydroxy-4-methoxybenzyl alcohol inhibits the reaction [TNF protein results in increased activity of RELA promoter] (PMID 38228243)
- 3,5-dihydroxy-4-methoxybenzyl alcohol inhibits the reaction [TNF protein results in increased expression of RELA protein] (PMID 38228243)
- 3,5-dihydroxy-4-methoxybenzyl alcohol inhibits the reaction [Lipopolysaccharides results in increased expression of TNF protein] (PMID 38228243)

Effects on cell and tissue processes:
- 3,5-dihydroxy-4-methoxybenzyl alcohol inhibits the reaction [TNF protein results in increased negative regulation of bone mineralization], in Osteoblasts, Cell Line (PMID 38228243)
- 3,5-dihydroxy-4-methoxybenzyl alcohol inhibits the reaction [TNF protein results in increased negative regulation of osteoblast proliferation], in Osteoblasts, Cell Line (PMID 38228243)
- 3,5-dihydroxy-4-methoxybenzyl alcohol results in increased positive regulation of bone mineralization, in Osteoblasts, Cell Line (PMID 38228243)
- 3,5-dihydroxy-4-methoxybenzyl alcohol inhibits the reaction [TNF protein results in increased positive regulation of cell death], in Osteoblasts, Cell Line (PMID 38228243)
